hesperidin methylchalcone
Mus musculus, Comparative Toxicogenomics Database, MeSH C033022

Hesperidin methylchalcone affects the expression of protein:
- Il10, Il1b, Il6, Tnf (PMID 25617481)

Hesperidin methylchalcone results in decreased expression of mRNA:
- Cybb (PMID 27021784)

Interactions in context:
- hesperidin methylchalcone inhibits the reaction [Acetic Acid results in increased expression of IL1B protein] (PMID 33171134)
- hesperidin methylchalcone inhibits the reaction [Acetic Acid results in increased expression of IL33 protein] (PMID 33171134)
- hesperidin methylchalcone inhibits the reaction [Acetic Acid results in increased expression of IL6 protein] (PMID 33171134)
- hesperidin methylchalcone inhibits the reaction [Acetic Acid affects the expression of and affects the phosphorylation of RELA protein] (PMID 33171134)
- hesperidin methylchalcone inhibits the reaction [Acetic Acid results in increased expression of TNF protein] (PMID 33171134)

Effects on cell and tissue processes:
- hesperidin methylchalcone results in increased cell redox homeostasis, in Skin (PMID 27021784)
- [hesperidin methylchalcone results in decreased cellular response to UV-B] which results in decreased expression of IL10 protein, in Skin (PMID 27021784)
- [hesperidin methylchalcone results in decreased cellular response to UV-B] which results in decreased expression of IL1B protein, in Skin (PMID 27021784)
- [hesperidin methylchalcone results in decreased cellular response to UV-B] which results in decreased expression of IL6 protein, in Skin (PMID 27021784)
- [hesperidin methylchalcone results in decreased cellular response to UV-B] which results in decreased expression of TNF protein, in Skin (PMID 27021784)
- [hesperidin methylchalcone results in decreased cellular response to UV-B] which results in increased expression of HMOX1 mRNA, in Skin (PMID 27021784)
- [hesperidin methylchalcone results in decreased cellular response to UV-B] which results in increased expression of NFE2L2 mRNA, in Skin (PMID 27021784)
- hesperidin methylchalcone affects detection of oxidative stress (PMID 25617481)
- hesperidin methylchalcone inhibits the reaction [[Acetic Acid affects glutathione metabolic process] which results in decreased abundance of Glutathione], in Colon (PMID 33171134)
- hesperidin methylchalcone results in decreased membrane lipid catabolic process, in Skin (PMID 27021784)
- hesperidin methylchalcone inhibits the reaction [Acetic Acid results in increased neutrophil migration], in Colon (PMID 33171134)
- hesperidin methylchalcone results in decreased response to UV-B, in Skin (PMID 27021784)
- hesperidin methylchalcone results in decreased superoxide anion generation, in Skin (PMID 27021784)
